TAS2R8
Class: G protein-coupled receptor
Family: Taste 2 receptors
Genes: human TAS2R8

Ligands:
1. Approved drug: chloramphenicol (agonist; human; PMID 20022913)
2. Approved drug: ritonavir (agonist; human; PMID 37625013)
3. andrographolide (agonist; pEC50 4.0; human; PMID 32330040)
4. oleuropein (agonist; pEC50 4.2; human; PMID 34785711)
5. parthenolide (agonist; human; PMID 20022913)
6. S6821 (antagonist; pIC50 7.7; human; PMID 32330040)
7. S7958 (antagonist; pIC50 7.2; human; PMID 32330040)